Pyridoxine 5'-phosphate biosynthesis in Mycobacterium sp. (strain JLS)

Class: Cofactor biosynthesis

Sub-pathway: pyridoxine 5'-phosphate from D-erythrose 4-phosphate
Step 3 of 5: Putative phosphoserine aminotransferase, gene serC (Mjls_4847), UniProt A3Q635, EC 2.6.1.52
  O-phospho-L-serine + 2-oxoglutarate = 3-phosphooxypyruvate + L-glutamate [RHEA:14329]
  4-(phosphooxy)-L-threonine + 2-oxoglutarate = (R)-3-hydroxy-2-oxo-4-phosphooxybutanoate + L-glutamate [RHEA:16573]
  Cofactors: pyridoxal 5'-phosphate
  Location: Cytoplasm
  Function: Catalyzes the reversible conversion of 3-phosphohydroxypyruvate to phosphoserine and of 3-hydroxy-2-oxo-4-phosphonooxybutanoate to phosphohydroxythreonine.
  Evidence for the pathway: by sequence model
